Organism: Oryza sativa

Steps (the source gives no order; links and order are inferred where one step's product is used by another):

(1) Conversion of L-Glu to L-Asp
Inputs: L-Glu + OA
Outputs: L-Asp + 2OG
Compartment: plastid stroma
Enzyme or catalyst: aspartate aminotransferase, L-aspartate:2-oxoglutarate transaminase activity (EC 2.6.1.1)
aspartate transaminase catalyzes the reversible conversion of L-aspartate to oxaloacetate
Where:
  L-Glu = L-glutamate(1-)
  OA = oxaloacetate(2-)
  L-Asp = L-aspartate(1-)
  2OG = 2-oxoglutarate(2-)
  aspartate aminotransferase = any of aspartate aminotransferase (Os01g0760600), aspartate transaminase (Os02g0236000), aspartate transaminase (Os02g0797500), aspartate transaminase (Os06g0548000), Aminotransferase (Os01g0871300)
Follows, from another pathway: Asparaginase
Next: step 2

(2) aspartate transport from plastid to cytosol
Inputs: L-Asp [plastid stroma]
Outputs: L-Asp [cytosol]
Next: step 3, step 4

(3) Formation of L-Asn catalyzed by asparagine synthase
Inputs: L-Gln + L-Asp + ATP + H2O
Outputs: PPi + L-Glu + L-Asn + AMP
Compartment: cytosol
Enzyme or catalyst: asparagine synthetase, asparagine synthase (glutamine-hydrolyzing) activity (EC 6.3.5.4)
Where:
  L-Gln = L-glutamine zwitterion
  L-Asn = L-asparagine zwitterion
  asparagine synthetase = any of asparagine synthetase (Os06g0265000), asparagine synthase family protein (LOC_Os12g38630), asparagine synthetase (Os03g0291500)
Follows, from another pathway: Aspartate aminotransferase

(4) Formation of L-Asn catalyzed by aspartate-ammonia ligase
Inputs: L-Asp + NH3 + ATP
Outputs: PPi + L-Asn + AMP
Compartment: cytosol
Enzyme or catalyst: asparagine synthetase (Os06g0265000), aspartate-ammonia ligase activity (EC 6.3.1.1)

Members (8): LOC_Os12g38630, Os01g0760600, Os01g0871300, Os02g0236000, Os02g0797500, Os03g0291500, Os06g0265000, Os06g0548000

Name of the pathway: Asparagine biosynthesis
Plant Reactome R-OSA-1119553; GO: obsolete L-asparagine biosynthetic process from oxaloacetate (GO:0019266)

Parent pathway: Amino acid biosynthesis

Oxaloacetate is converted to L-aspartate within the plastids and upon transport of aspartate to the cytosol, asparagine synthase catalyzes the transfer of the glutamine-amide group to aspartate forming asparagine and glutamate. This enzyme could also use ammonium as a substrate. Asparagine along with glutamine, glutamate, and aspartate are key nitrogen transport forms in plants. Asparagine is also used as a nitrogen donor to synthesize amino acids, specially in sink tissues of plants.
Data source: RiceCyc
Evidence (PubMed): 24902885, 10965944, 30602689, 25634963, 22789031, 24528386